S100A13
Organism: Homo sapiens

Complexes listed under this subunit:
1. IL1A x2, S100A13 x2 [PDB; PDB:2l5x]
2. AGER x2, S100A13 x2 [PDB; PDB:2le9]
3. S100A13 x2 [PDB; PDB:2egd, PDB:2kot, PDB:1yur, PDB:1yuu, PDB:2h2k, PDB:1yut, PDB:1yus]